Text mining of the figure suggests these Mus musculus genes: Os, Pcsk9, Tgfbr2, Tlr2

Caption: Schematic representation of the effects of IL-10 on OxPCs-induced OS-mediated lipid metabolic responses and cardiac dysfunction under stress conditions. Oxidation of phospholipids generates OxPCs and POVPC. Prolonged exposure to these stresses leads POVPC to further synthesize PAzPC and SAzPC, fragmented OxPCs compounds which upregulate oxidized LDL receptor (LOX-1). In vitro experiments using isolated adult rat cardiomyocytes treated with POVPC promoted oxidative stress (OS) in mutually supported manner. On the other hand, ex-vivo ischemia/reperfusion (I/R) experiments also suggest an increase in OxPCs along with alterations in lipid metabolic responses. Data suggest that increased PAzPC in the isolated cardiomyocytes or in I/R hearts may have interacted with LOX-1 to trigger cardiomyocyte-specific lipid metabolic responses and promoted lipid uptake. Co-localization study of troponin 1c and Cyt c suggest that increased SREBP1c activation is associated with their increase. It is known that SREBP 1c regulates TGF-β signaling pathway. We have earlier shown that I/R promoted TGF-β receptor II activation which in this study appears to be upregulated through LOX-1 mediated SREBP 1c activation. On the other hand, LOX-1 activation by PAzPC and/or SAzPC may promote inflammation/innate responses through TLR2 activation. Role of PCSK9 is largely known to regulate lipid homeostasis. Increased PCSK9 by IL-10 may prevent LOX-1 induced changes in metabolic and inflammatory responses. Both PAzPC and SAzPC were greatly reduced by IL-10. Heatmap studies indicated PAzPC to be cardiomyocyte specific in isolated cell study as well as in whole heart whereas, SAzPC, also a fragmented OxPC is a non-cardiomyocyte specific response. SAzPC was also significantly modulated by IL-10 in the I/R injured heart suggesting that SAzPC may provide a cumulative effect together with PAzPC during injury promoted lipid uptake, inflammation, cell death and IL-10 prevents these deleterious effects.
Paper: IL-10 attenuates OxPCs-mediated lipid metabolic responses in ischemia reperfusion injury. Ashim K. Bagchi, et al. Sci Rep. 2020;10:12120. PMC7374703, F7
Pathway figure: Effects of IL-10 on OxPCs-induced OS-mediated lipid metabolic responses and cardiac dysfunction under stress conditions
